Organism: Bos taurus
Type: enzyme
EC: 3.1.3.16
General function: Signal transduction mechanisms
Specific function: Acts as a suppressor of the SAPK signaling pathways by associating with and dephosphorylating MAP3K7/TAK1 and MAP3K5, and by attenuating the association between MAP3K7/TAK1 and MAP2K4 or MAP2K6.

Associated metabolites:
Magnesium; Manganese

Protein: Protein phosphatase 1L (gene PPM1L, UniProt A5PJZ2, BMDBP00511)